Text mining of the figure suggests these Homo sapiens genes: SLC27A1, CETP, CCDC50, NCOA2, ZFAND5, ASXL2, CLIP2, DAP, HIVEP2, MYPN, LPL, CPT1A, ABCA1
Text mining of the figure suggests these Mus musculus genes: Slc27a1, Ccdc50, Ncoa2, Zfand5, Asxl2, Clip2, Dap, Hivep2, Mypn, Lpl, Cpt1a, Abca1, Wc

Caption: Gene interaction network related to lipid metabolism of DEGs between WC and WRR chickens. (A) Functional gene interaction networks was identified by Ingenuity Pathway Analysis (IPA®) software. This network shows direct gene interactions mainly in WRR.D120.B-VS-WC.D120.B related to lipid metabolism, molecular transport, small molecule biochemistry. (B) DEGs SLC27A1, LPL, CPT1A, CETP in WRR.D120.B-VS-WC.D120.B involved in PPAR signaling pathway. (C) Proposed network for SLC27A1 to regulate chicken lipid metabolism based on GO annotation, KEGG pathway and Ingenuity Pathway Analysis (IPA®). ① SLC27A1 overexpression increases fatty acids afflux, which offers ligands (Forman et al., ) for binding and activating PPARs; ② expression of FATP genes (SLC27A1) involves both PPARα and –γ (Motojima et al., ); ③ PPAR control triglyceride metabolism by transcriptional control the expression of LPL (Auwerx et al., ); ④ Though binding to PPAR responsive element in CPT1A, PPAR promotes fatty acid oxidation (Mascaro et al., ; Song et al., ); ⑤ PPAR activation may inhibit plasma CETP activity (Li and Chiang, ); ⑥ PPARs and LXRs are involved in the regulation of ABCA1 expression (Chinetti et al., ). Genes colored in red are up-regulated expression in WC chickens, while genes colored in green are down-regulated expression in WC chickens. Color intensity correlates to the size of the fold change.
Paper: Lower Expression of SLC27A1 Enhances Intramuscular Fat Deposition in Chicken via Down-Regulated Fatty Acid Oxidation Mediated by CPT1A. Fengfang Qiu, et al. Front Physiol. 2017;8:449. PMC5489693, F7
Pathway figure: Gene interaction network related to lipid metabolism of DEGs between WC and WRR chickens
